PTMA: innate immunity interactions
Curated in InnateDB. Organism: Homo sapiens.

- ELAVL1 interacts with PTMA (physical association; PTMA rna). coimmunoprecipitation, epithelial cell, cervical cancer cell line, PMID 17620417; coimmunoprecipitation, epithelial cell, cervical cancer cell line, PMID 17317627; coimmunoprecipitation, epithelial cell, cervical cancer cell line, PMID 16581801; coimmunoprecipitation, epithelial cell, cervical cancer cell line, PMID 15257295; coimmunoprecipitation, epithelial cell, cervical cancer cell line, PMID 15861128
- HNRNPD interacts with PTMA (physical association; PTMA rna). coimmunoprecipitation, epithelial cell, cervical cancer cell line, PMID 15257295
- STAT3 physically interacts with PTMA (physical interaction). affinity chromatography technology, B cell, Burkitt lymphoma cell line, PMID 15242774; two hybrid, PMID 15242774; anti tag coimmunoprecipitation, fibroblast, kidney, PMID 15242774; coimmunoprecipitation, B cell, Burkitt lymphoma cell line, PMID 15242774
- TIA1 interacts with PTMA (physical association; PTMA rna). coimmunoprecipitation, epithelial cell, cervical cancer cell line, PMID 16581801
- Ubiquitination reaction involving PTMA and UBB (ubiquitination reaction). ubiquitinase assay, T cell, T-lymphocyte cell line, PMID 24816145